Relations of Homo sapiens DNM1L in HumanCyc, through Pathway Commons
Pathway Commons derived these pairs by rule from the database's reactions. Any PMIDs belong to those reactions, and may not test the pair.

DNM1L catalyses a step that follows the step catalysed by CA1; CA10; CA11; CA13; CA3; CA4; CA5A; CA5B; CA5BP1; CA6; CA7; CA8; CA9; CAT [PMID 10666617, 12872997]; NME1 [PMID 9924799]; NME2 [PMID 9924799]; NME2P1; NME3; NME4 [PMID 9098850]; NME5; NME6; NME7.
DNM1L catalyses a step that precedes the step catalysed by ATP5F1A [PMID 12110673]; ATP5F1B [PMID 12110673]; ATP5F1C [PMID 12110673]; ATP5F1D [PMID 12110673]; ATP5F1E [PMID 12110673]; ATP5MC1 [PMID 12110673]; ATP5MC2 [PMID 12110673]; ATP5MC3 [PMID 12110673]; ATP5ME [PMID 12110673]; ATP5MF [PMID 12110673]; ATP5MG [PMID 12110673]; ATP5PB [PMID 12110673]; ATP5PD [PMID 12110673]; ATP5PF [PMID 12110673]; ATP5PO [PMID 12110673]; ATP6V0A1 [PMID 9572882, 9916796, 10888887, 18157129, 18632794, 19113919]; ATP6V0B [PMID 9572882, 9916796, 10888887, 18157129, 18632794, 19113919]; ATP6V0C [PMID 9572882, 9916796, 10888887, 18157129, 18632794, 19113919]; ATP6V0D1 [PMID 9572882, 9916796, 10888887, 18157129, 18632794, 19113919]; ATP6V0E1 [PMID 9572882, 9916796, 10888887, 18157129, 18632794, 19113919]; ATP6V1A [PMID 9572882, 9916796, 10888887, 18157129, 18632794, 19113919]; ATP6V1B2 [PMID 9572882, 9916796, 10888887, 18157129, 18632794, 19113919]; ATP6V1C1 [PMID 9572882, 9916796, 10888887, 18157129, 18632794, 19113919]; ATP6V1D [PMID 9572882, 9916796, 10888887, 18157129, 18632794, 19113919]; ATP6V1E1 [PMID 9572882, 9916796, 10888887, 18157129, 18632794, 19113919].
DNM1L catalyses a step that precedes the step catalysed by ATP6V1F [PMID 9572882, 9916796, 10888887, 18157129, 18632794, 19113919]; ATP6V1G1 [PMID 9572882, 9916796, 10888887, 18157129, 18632794, 19113919]; ATP6V1H [PMID 9572882, 9916796, 10888887, 18157129, 18632794, 19113919]; ATPAF1 [PMID 12110673]; ATPAF2 [PMID 12110673]; CYBB; DUOX1; DUOX2; MT-ATP6 [PMID 12110673]; MT-ATP8 [PMID 12110673]; MTAP [PMID 8687427]; NME1 [PMID 9924799]; NME2 [PMID 9924799]; NME2P1; NME3; NME4 [PMID 9098850]; NME5; NME6; NME7; NOX1; NOX3; NOX4; NOX5; PHKA1; PHKA2.
DNM1L catalyses a step that precedes the step catalysed by PHKB; PHKG1; PHKG2; PNP [PMID 114517, 412851, 12180982]; PYGB [PMID 3346228]; PYGL [PMID 9536091]; PYGM [PMID 3466902]; VPS9D1 [PMID 12110673].
DNM1L controls consumption of GTP(4-); water.
DNM1L controls production of GDP(3-); hydrogenphosphate; hydron.